LYPLA2 (Acyl-protein thioesterase 2, O95372), Homo sapiens
==========================================================

Lipid metabolism enzyme curated in SwissLipids (SLP:000001479). Curated reactions: 5.

1. H2O + 1-glyceryl-prostaglandin E2 => H+ + Prostaglandin E2 + glycerol (RHEA:48297)
2. 1-hexadecanoyl-sn-glycero-3-phosphocholine + H2O => sn-glycerol 3-phosphate + hexadecanoate + H+ (RHEA:40436)
3. 1-octadecanoyl-sn-glycero-3-phosphocholine + H2O => H+ + choline alfoscerate + octadecanoate (RHEA:40888)
4. H2O + 1-hexadecanoyl-sn-glycero-3-phosphate => H+ + sn-glycerol 3-phosphate + hexadecanoate (RHEA:49093)
5. H2O + 1-hexadecanoyl-sn-glycero-3-phospho-L-serine => H+ + hexadecanoate + sn-glycero-3-phosphoserine (RHEA:44553)